Regulator: INSM1 (INSM transcriptional repressor 1)
Species: Homo sapiens
Database: CollecTRI2
Regulator class: DNA-binding transcription factor
Content: signed links from curated resources and from text mining of abstracts (ExTRI2); counts in brackets are statements of an increase or a decrease

Activated targets (28):
- DBH (dopamine beta-hydroxylase): ExTRI2; PMID 19542360
- PAX4 (paired box 4): ExTRI2; PMID 20215568
- OPN1SW (opsin 1, short wave sensitive): ExTRI2; PMID 36260151
- EOMES (eomesodermin): ExTRI2; PMID 18940587
- MAPK1 (mitogen-activated protein kinase 1): ExTRI2; PMID 30755485
- RHO (rhodopsin): ExTRI2; PMID 36260151
- GATA2 (GATA binding protein 2): ExTRI2; PMID 19542360
- TH (tyrosine hydroxylase): ExTRI2; PMID 19542360
- PRL (prolactin): ExTRI2; PMID 24227653
- SHH (sonic hedgehog signaling molecule): ExTRI2 (3 up, 0 down); PMID 36260151
- CA1 (carbonic anhydrase 1): ExTRI2; PMID 10064064
- POU3F2 (POU class 3 homeobox 2): ExTRI2; PMID 26482608
- LMX1B (LIM homeobox transcription factor 1 beta): ExTRI2; PMID 19542360
- IGHA1 (immunoglobulin heavy constant alpha 1): ExTRI2; PMID 10064064
- GH1 (growth hormone 1): ExTRI2; PMID 24227653
- MYCN (MYCN proto-oncogene, bHLH transcription factor): ExTRI2; PMID 37627018, 26456864
- ASCL1 (achaete-scute family bHLH transcription factor 1): ExTRI2 (3 up, 0 down); PMID 26482608, 26453796, 28667074, 31113827
- TPH2 (tryptophan hydroxylase 2): ExTRI2; PMID 19542360
- MYC (MYC proto-oncogene, bHLH transcription factor): ExTRI2; PMID 37693125
- CHGA (chromogranin A): ExTRI2; PMID 26482608
- IDE (insulin degrading enzyme): ExTRI2; PMID 19384407
- SYP (synaptophysin): ExTRI2; PMID 26482608
- PDX1 (pancreatic and duodenal homeobox 1): ExTRI2; PMID 20215568
- NCAM1 (neural cell adhesion molecule 1): ExTRI2; PMID 26482608
- INSM1 (INSM transcriptional repressor 1): TFactS, Pavlidis2021; PMID 11842116
- PAX6 (paired box 6): ExTRI2, Pavlidis2021; PMID 11842116, 20215568
- NEUROG3 (neurogenin 3): ExTRI2, DoRothEA_A (2 up, 0 down); PMID 25053427, 20215568
- TGFB1 (transforming growth factor beta 1): ExTRI2; PMID 10652350

Repressed targets (12):
- PTGS2 (prostaglandin-endoperoxide synthase 2): ExTRI2; PMID 35091288
- NEUROD1 (neuronal differentiation 1): ExTRI2, Pavlidis2021, DoRothEA_A (2 up, 4 down); PMID 11842116, 16569215, 20215568
- PLEKHA7 (pleckstrin homology domain containing A7): ExTRI2 (0 up, 2 down); PMID 29503187
- GFAP (glial fibrillary acidic protein): ExTRI2; PMID 36260151
- SASH1 (SAM and SH3 domain containing 1): ExTRI2; PMID 32670859
- INS (insulin): ExTRI2, DoRothEA_A (1 up, 2 down); PMID 20215568, 18417529
- HHEX (hematopoietically expressed homeobox): ExTRI2; PMID 33547047
- IKZF2 (IKAROS family zinc finger 2): ExTRI2 (2 up, 1 down); PMID 37171961
- GLUL (glutamate-ammonia ligase): ExTRI2; PMID 36260151
- JAK2 (Janus kinase 2): ExTRI2; PMID 35091288
- HES1 (hes family bHLH transcription factor 1): ExTRI2 (1 up, 3 down); PMID 26453796, 36260151
- CCND1 (cyclin D1): ExTRI2 (0 up, 2 down); PMID 27072116, 30257979, 31113827

Targets with no sign in the literature, given a positive sign by the database's default rules (5):
- CLDN14 (claudin 14): ExTRI2; PMID 28229505
- KDM1A (lysine demethylase 1A): ExTRI2; PMID 31113827
- RIPPLY3 (ripply transcriptional repressor 3): ExTRI2; PMID 25053427
- SNAP25 (synaptosome associated protein 25): ExTRI2; PMID 34534285
- SYT14 (synaptotagmin 14): ExTRI2; PMID 34534285
